# (+)-6a-hydroxymaackiain 3-O-methyltransferase
EC 2.1.1.270
Class: Transferases > Transferring one-carbon groups > Methyltransferases
Systematic name: S-adenosyl-L-methionine:(+)-6a-hydroxymaackiain 3-O-methyltransferase
Also called: HM3OMT; HMM2

## Reaction
  S-adenosyl-L-methionine + (+)-6a-hydroxymaackiain = S-adenosyl-L-homocysteine + (+)-pisatin

## Reactions in KEGG
  (+)-6a-Hydroxymaackiain + S-Adenosyl-L-methionine <=> Pisatin + S-Adenosyl-L-homocysteine (R07750)

## Substrates
  S-adenosyl-L-methionine; (+)-6a-hydroxymaackiain

## Products
  S-adenosyl-L-homocysteine; (+)-pisatin

## Pathways
  Isoflavonoid biosynthesis (map00943)
  Biosynthesis of secondary metabolites (map01110)

## Comment
  The protein from the plant Pisum sativum (garden pea) methylates (+)-6a-hydroxymaackiain at the 3-position. It also methylates 2,7,4'-trihydroxyisoflavanone on the 4'-position (cf. EC 2.1.1.212, 2,7,4-trihydroxyisoflavanone 4-O-methyltransferase) with lower activity.

## Orthologs
  (+)-6a-hydroxymaackiain 3-O-methyltransferase (HMM, K21513)

## History
  EC 2.1.1.270 created 2013

## References
  Preisig CL et al. Purification and Characterization of S-Adenosyl-l-methionine:6a-Hydroxymaackiain  3-O-Methyltransferase from Pisum sativum. Plant Physiol 91:559-66 (1989) PMID:16667069
  Wu Q et al. Isolation of the cDNAs encoding (+)6a-hydroxymaackiain 3-O-methyltransferase, the terminal step for the synthesis of the phytoalexin pisatin in Pisum sativum. Plant Mol Biol 35:551-60 (1997) PMID:9349277
  Liu CJ et al. Structural basis for dual functionality of isoflavonoid O-methyltransferases in the evolution of plant defense responses. Plant Cell 18:3656-69 (2006) PMID:17172354
  Akashi T et al. Catalytic specificity of pea O-methyltransferases suggests gene duplication for (+)-pisatin biosynthesis. Phytochemistry 67:2525-30 (2006) PMID:17067644
